Pathway figure: Retrograde mechanisms in NMJ formation
Paper: To build a synapse: signaling pathways in neuromuscular junction assembly. Haitao Wu, et al. Development. 2010 Apr 1;137(7):1017-1033. PMC2835321, Fig. 6
Candidate Homo sapiens genes, from OCR of the figure and alias matching: WG, RET, GDNF

Caption: Retrograde mechanisms in NMJ formation. (A) In Drosophila, muscle cells release TGFβ/Gbb for both post- and presynaptic assembly. Wnt released from presynaptic neurons activates the Frizzled-dependent pathway for presynaptic differentiation. (B) In rodents, muscle fibers release Gdnf, which activates the receptor tyrosine kinase Ret for presynaptic differentiation. FGF, synaptic laminin and synaptic collagens orchestrate the complex temporal control of presynaptic differentiation. The interaction of laminin β2 with P/Q type calcium channels might be required for nerve terminal maturation. Muscle fibers also regulate presynaptic differentiation via a pathway that requires muscle- but not motoneuron-generated β-catenin or β1 integrin.
